# C1a-C2a:*-*:C1c-C2c; C1c-C2c:*-*:C1a+C6a+O2a-C2a+C6a+O2a
KEGG reaction class RC02639 (atom-type changes at the reaction centre, the different atoms and the matched atoms)

Substrate-product pairs
* UDP-N-acetylmuramate / UDP-N-acetyl-3-(1-carboxyvinyl)-D-glucosamine

Reactions
* UDP-N-acetylmuramate + NAD+ <=> UDP-N-acetyl-3-(1-carboxyvinyl)-D-glucosamine + NADH + H+ (R03191)
* UDP-N-acetylmuramate + NADP+ <=> UDP-N-acetyl-3-(1-carboxyvinyl)-D-glucosamine + NADPH + H+ (R03192)

Pathways
* Amino sugar and nucleotide sugar metabolism (rn00520)
* Peptidoglycan biosynthesis (rn00550)
* Metabolic pathways (rn01100)
* Biosynthesis of nucleotide sugars (rn01250)

Orthologs
* UDP-N-acetylmuramate dehydrogenase [EC:1.3.1.98] (K00075)
